Relations of Homo sapiens PCGF2 in PhosphoSitePlus, through Pathway Commons

PCGF2 has its phosphorylation controlled by AKT1 [PMID 33664452].